Inner membrane protein YgbE (ygbE, b2749, UniProt P46141)

Organism: Escherichia coli K-12 MG1655
General function: plasma membrane

Gene Ontology:
Function: integral component of membrane; plasma membrane